Curated chemical-gene interactions, Comparative Toxicogenomics Database
Organism: Rattus norvegicus

The compound results in increased expression of mRNA:
- Adcy4, Adra1b, Adra2a, Adrb2, Agtr1a, Aldob, Alox12, Alox5ap, Casp2, Cckar, Cckbr, Ccnd3, Ccr2, Chrm1, Chrm2, Chrm3, Cpt1a, Cpt1b, Cxcr4, Drd4, Fosl1, Fshr, Fzd2, Gad1, Gad2, Gng8, Gnrhr, Htr5b, Htr6, Ldhc, Lhcgr, Lta4h, Mc4r, Mvk, Npy1r, Oprk1, Oprm1, Pde4d, Pgam2, Psmb8, Smad3, Sstr2, Tgfbr3, Tshr, Ucp2, Ucp3 (PMID 15170462)
- Abcc8, Kcnj11 (PMID 18021373)
- Fos (PMID 1380685)
- Ryr2 (PMID 21113126)

The compound results in decreased expression of mRNA:
- Acsl5, Acsl6, Agtr2, Atp5f1d, Atp5po, Bcl2l1, Ccnd2, Decr1, Dhcr7, Ednrb, Gnai1, Gnai2, Gpd1, Hadhb, Idi1, Kras, Ldhb, Lpl, Ndufs6, Pfkp, Pgam1, Prkcd, Prkce, Psma3, Psma4, Psmc3, Smad1, Smad7, Sqle, Trhr (PMID 15170462)
- Abcc8, Kcnj11 (PMID 18021373)

The compound results in increased expression of protein:
- Abcc8, Kcnj11 (PMID 18021373)
- Bdnf (PMID 11279263)
- Gad2 (PMID 15382257)

The compound results in decreased expression of protein:
- Calb1, Calb2, Pvalb (PMID 15382257)
- Kcnj11 (PMID 18021373)

The compound results in increased phosphorylation of protein:
- Mapk1, Mapk3 (PMID 35137321)

The compound results in increased expression of:
- Fos (PMID 9500968)

Interactions in context:
- the compound inhibits the reaction [EDN1 protein results in decreased secretion of Norepinephrine] (PMID 12184995)
- the compound inhibits the reaction [EDN3 protein results in decreased secretion of Norepinephrine] (PMID 12184995)
- 1-(4-chlorophenyl)-3-(3-(4-chlorophenyl)-5,5-dimethyl-1-(3-(5-nitrofuran-2-yl)allyldienehydrazinocarbonylmethyl)-2-oxoimidazolidin-4-yl)-1-hydroxyurea inhibits the reaction [the compound affects the localization of GABBR2 protein] (PMID 24482233)
- the compound results in decreased expression of and affects the localization of GABBR2 protein (PMID 24482233)
- the compound inhibits the reaction [gamma-Aminobutyric Acid binds to and affects the activity of [GABRA1 protein binds to GABRB2 protein binds to GABRG2 protein]] (PMID 17054655)
- the compound results in decreased activity of [GABRA1 protein binds to GABRB2 protein binds to GABRG2 protein] (PMID 17054655)
- [Colforsin co-treated with Rolipram co-treated with the compound] results in increased phosphorylation of MAPK1 protein (PMID 35137321)
- Dieldrin promotes the reaction [[Colforsin co-treated with Rolipram co-treated with the compound] results in increased phosphorylation of MAPK1 protein] (PMID 35137321)
- [Colforsin co-treated with Rolipram co-treated with the compound] results in increased phosphorylation of MAPK3 protein (PMID 35137321)
- Dieldrin promotes the reaction [[Colforsin co-treated with Rolipram co-treated with the compound] results in increased phosphorylation of MAPK3 protein] (PMID 35137321)

Effects on cell and tissue processes:
- [Colforsin co-treated with Rolipram co-treated with the compound] results in increased activation of protein kinase B activity, in Hippocampus (PMID 35137321)
- 2-(2-amino-3-methoxyphenyl)-4H-1-benzopyran-4-one inhibits the reaction [Chlordan inhibits the reaction [[[2-Amino-5-phosphonovalerate co-treated with the compound] affects response to electrical stimulus] which results in decreased AMPA selective glutamate receptor signaling pathway]], in Hippocampus (PMID 35137321)
- [[2-Amino-5-phosphonovalerate co-treated with the compound] affects response to electrical stimulus] which results in decreased AMPA selective glutamate receptor signaling pathway, in Hippocampus (PMID 35137321)
- Atropine inhibits the reaction [[[2-Amino-5-phosphonovalerate co-treated with the compound] affects response to electrical stimulus] which results in decreased AMPA selective glutamate receptor signaling pathway], in Hippocampus (PMID 35137321)
- Chlordan inhibits the reaction [[[2-Amino-5-phosphonovalerate co-treated with the compound] affects response to electrical stimulus] which results in decreased AMPA selective glutamate receptor signaling pathway], in Hippocampus (PMID 35137321)
- O,O-diethyl O-3,5,6-trichloro-2-pyridyl phosphate inhibits the reaction [[[2-Amino-5-phosphonovalerate co-treated with the compound] affects response to electrical stimulus] which results in decreased AMPA selective glutamate receptor signaling pathway], in Hippocampus (PMID 35137321)
- the compound inhibits the reaction [Pentobarbital results in increased chemical synaptic transmission], in Hippocampus (PMID 11726434)
- the compound results in increased evoked excitatory postsynaptic potential, in CA1 Region, Hippocampal, Pyramidal Cells (PMID 34536444)
- the compound results in decreased inhibitory postsynaptic potential, in Globus Pallidus, Neurons (PMID 1422824)
- [[2-Amino-5-phosphonovalerate co-treated with the compound] affects response to electrical stimulus] which results in increased negative regulation of excitatory postsynaptic potential, in Hippocampus (PMID 35137321)
- Chlordan inhibits the reaction [[[2-Amino-5-phosphonovalerate co-treated with the compound] affects response to electrical stimulus] which results in increased negative regulation of excitatory postsynaptic potential], in Hippocampus (PMID 35137321)
- O,O-diethyl O-3,5,6-trichloro-2-pyridyl phosphate inhibits the reaction [[[2-Amino-5-phosphonovalerate co-treated with the compound] affects response to electrical stimulus] which results in increased negative regulation of excitatory postsynaptic potential], in Hippocampus (PMID 35137321)
- the compound results in increased negative regulation of GABA-A receptor activity, in Dentate Gyrus, Perforant Pathway (PMID 29982505)
- the compound results in increased negative regulation of GABA-A receptor activity, in Hippocampus (PMID 35137321)
- [[2-Amino-5-phosphonovalerate co-treated with the compound] affects response to electrical stimulus] which results in increased positive regulation of long-term synaptic depression, in Hippocampus (PMID 35137321)
- Chlordan inhibits the reaction [[[2-Amino-5-phosphonovalerate co-treated with the compound] affects response to electrical stimulus] which results in increased positive regulation of long-term synaptic depression], in Hippocampus (PMID 35137321)
- O,O-diethyl O-3,5,6-trichloro-2-pyridyl phosphate inhibits the reaction [[[2-Amino-5-phosphonovalerate co-treated with the compound] affects response to electrical stimulus] which results in increased positive regulation of long-term synaptic depression], in Hippocampus (PMID 35137321)
- [Colforsin co-treated with Rolipram co-treated with the compound] results in increased positive regulation of long-term synaptic potentiation, in Hippocampus (PMID 35137321)
- cyclohexyl carbamic acid 3'-carbamoylbiphenyl-3-yl ester inhibits the reaction [Dronabinol inhibits the reaction [the compound results in increased positive regulation of long-term synaptic potentiation]], in Dentate Gyrus, Perforant Pathway (PMID 29982505)
- Dronabinol inhibits the reaction [the compound results in increased positive regulation of long-term synaptic potentiation], in Dentate Gyrus, Perforant Pathway (PMID 29982505)
- the compound results in increased positive regulation of long-term synaptic potentiation, in Dentate Gyrus, Perforant Pathway (PMID 29982505)
- the compound results in increased positive regulation of neuronal action potential, in Cerebral Cortex, Neurons, Cells, Cultured (PMID 29596924)
- [Chlorpyrifos results in increased susceptibility to [Colforsin co-treated with Rolipram co-treated with the compound]] which results in increased positive regulation of translation, in Hippocampus (PMID 35137321)
- the compound results in increased regulation of blood pressure, in Blood Vessels (PMID 3354717)
- the compound results in increased regulation of heart rate, in Heart (PMID 3354717)
- 2-(2-amino-3-methoxyphenyl)-4H-1-benzopyran-4-one inhibits the reaction [Chlordan inhibits the reaction [[2-Amino-5-phosphonovalerate co-treated with the compound] affects response to electrical stimulus]], in Hippocampus (PMID 35137321)
- [2-Amino-5-phosphonovalerate co-treated with the compound] affects response to electrical stimulus, in Hippocampus (PMID 35137321)
- Atropine inhibits the reaction [[2-Amino-5-phosphonovalerate co-treated with the compound] affects response to electrical stimulus], in Hippocampus (PMID 35137321)
- Chlordan inhibits the reaction [[2-Amino-5-phosphonovalerate co-treated with the compound] affects response to electrical stimulus], in Hippocampus (PMID 35137321)
- O,O-diethyl O-3,5,6-trichloro-2-pyridyl phosphate inhibits the reaction [[2-Amino-5-phosphonovalerate co-treated with the compound] affects response to electrical stimulus], in Hippocampus (PMID 35137321)
- the compound results in decreased spike train, in Brain, Neurons (PMID 29432603)

Compound: Picrotoxin (MeSH D010852)
